# 4,4'-diaponeurosporene oxygenase (gene CRTP, UniProt Q4L978, HMDBP14439); also called 4,4'-diaponeurosporene oxidase, Carotenoid oxidase

Organism: Staphylococcus haemolyticus JCSC1435
EC: 1.14.99.-
Specific function: Involved in the biosynthesis of the yellow-orange carotenoid staphyloxanthin, which plays a role in the virulence via its protective function against oxidative stress. Catalyzes the oxidation of the terminal methyl side group of 4,4'-diaponeurosporene to form 4,4'-diaponeurosporen-4-al.
Domains: Amino_oxidase (PF01593)

## Associated metabolites
Staphyloxanthin

## Pathways
Biosynthesis of secondary metabolites (map01110); Carotenoid biosynthesis (map00906); staphyloxanthin biosynthesis

## Gene Ontology
Biological process: carotenoid biosynthetic process; pathogenesis
Molecular function: oxidoreductase activity

## References
PMID 16237012